a 2'-deoxycytidine in double-stranded DNA (cpd43118) in ModelSEED biochemistry

Formed in:
- O2 + 2-Oxoglutarate + an N(3)-methyl-2'-deoxycytidine in double-stranded DNA <=> CO2 + Succinate + Formaldehyde + H+ + a 2'-deoxycytidine in double-stranded DNA (rxn56920)
- H2O + O2 + 2-Oxoglutarate + a 3,N(4)-etheno-2'-deoxycytidine in double-stranded DNA <=> CO2 + Succinate + Glyoxal + a 2'-deoxycytidine in double-stranded DNA (rxn56926)
Consumed in:
- H2O + H+ + a 2'-deoxycytidine in double-stranded DNA <=> NH3 + a 2'-deoxyuridine in double-stranded DNA (rxn56122)